Curated chemical-gene interactions, Comparative Toxicogenomics Database
Organism: Homo sapiens

The compound affects the expression of mRNA:
- CRBN (PMID 37042841)

Compound: tri-isobutylphosphate (MeSH C119434)
